CCR7

Organism: Homo sapiens
Source: NetPath / Institute of Bioinformatics

Steps (the source gives no order):

Step 1. Binding
Participants: CCR7, CCL19
Compartment: extracellular region
Evidence (PubMed): 9153236, 9585422

Step 2. Binding
Participants: MAP2K4, MAPK10
Compartment: cytoplasm
Evidence (PubMed): 16027136

Step 3. Binding
Participants: MAPK9, MAP2K4
Compartment: cytoplasm
Evidence (PubMed): 16027136

Step 4. Binding
Participants: MAPK8, MAP2K4
Compartment: cytoplasm
Evidence (PubMed): 16027136

Step 5. Binding
Participants: CCR7, ADRB2
Compartment: plasma membrane
Evidence (PubMed): 19497875

Step 6. Binding
Participants: CCR7, CCL21
Compartment: extracellular region
Evidence (PubMed): 12019175, 9585422, 12393730, 15569314, 9507024

Step 7. Transport
Reaction: RELA [cytoplasm] -> RELA [Nucleus]
Evidence (PubMed): 19841191, 15059845

Step 8. Transport
Reaction: FOXO3 [cytoplasm] -> FOXO3 [Nucleus]
Evidence (PubMed): 19841191

Step 9. Transport
Reaction: FOXO1 [cytoplasm] -> FOXO1 [Nucleus]
Evidence (PubMed): 19841191

Step 10. Phosphorylation
Reaction: MAPK8 -> MAPK8 {O4'-phospho-tyrosine at 185, O-phospho-threonine at 183}
Compartment: cytoplasm
Enzyme or catalyst: MAP2K4
Evidence (PubMed): 16027136

Step 11. Phosphorylation
Reaction: MAPK10 -> MAPK10 {phosphorylated}
Compartment: cytoplasm
Enzyme or catalyst: MAP2K4
Evidence (PubMed): 16027136

Step 12. Phosphorylation
Reaction: RPS6KB1 -> RPS6KB1 {O-phospho-threonine at 390}
Compartment: cytoplasm

Step 13. Phosphorylation
Reaction: CCR7 -> CCR7 {O-phospho-serine at 364, O-phospho-serine at 357, O-phospho-serine at 365, O-phospho-serine at 356}
Compartment: cytoplasm

Step 14. Phosphorylation
Reaction: CFL1 -> CFL1 {phosphorylated}
Compartment: cytoplasm
Enzyme or catalyst: PTK2B
Evidence (PubMed): 15778365

Step 15. Phosphorylation
Reaction: FOXO3 -> FOXO3 {O-phospho-serine at 253}
Compartment: cytoplasm
Enzyme or catalyst: AKT1
Evidence (PubMed): 19841191

Step 16. Phosphorylation
Reaction: MAPK1 -> MAPK1 {O-phospho-threonine at 202, O4'-phospho-tyrosine at 204}
Compartment: cytoplasm

Step 17. Phosphorylation
Reaction: AKT1 -> AKT1 {O-phospho-threonine at 308, O-phospho-serine at 473}
Compartment: cytoplasm

Step 18. Phosphorylation
Reaction: MAPK8 -> MAPK8 {phosphorylated}
Compartment: cytoplasm
Enzyme or catalyst: MAPK1
Evidence (PubMed): 15778365

Step 19. Phosphorylation
Reaction: JAK2 -> JAK2 {phosphorylated}
Compartment: cytoplasm

Step 20. Phosphorylation
Reaction: MAPK14 -> MAPK14 {phosphorylated}
Compartment: cytoplasm

Step 21. Phosphorylation
Reaction: PLCG1 -> PLCG1 {phosphorylated}
Compartment: cytoplasm

Step 22. Phosphorylation
Reaction: MAPK8 -> MAPK8 {phosphorylated}
Compartment: cytoplasm
Enzyme or catalyst: MAPK14
Evidence (PubMed): 15778365

Step 23. Phosphorylation
Reaction: MAPK9 -> MAPK9 {O4'-phospho-tyrosine at 185, O-phospho-threonine at 183}
Compartment: cytoplasm
Enzyme or catalyst: MAP2K4
Evidence (PubMed): 16027136

Step 24. Phosphorylation
Reaction: MAPK3 -> MAPK3 {O-phospho-threonine at 202, O4'-phospho-tyrosine at 204}
Compartment: cytoplasm

Step 25. Phosphorylation
Reaction: MAPK8 -> MAPK8 {phosphorylated}
Compartment: cytoplasm
Enzyme or catalyst: MAPK3
Evidence (PubMed): 15778365

Step 26. Phosphorylation
Reaction: PTK2B -> PTK2B {phosphorylated}
Compartment: cytoplasm
Enzyme or catalyst: PTK2B
Evidence (PubMed): 15778365

Step 27. Phosphorylation
Reaction: MTOR -> MTOR {O-phospho-serine at 2448}
Compartment: cytoplasm

Step 28. Phosphorylation
Reaction: FOXO1 -> FOXO1 {O-phospho-serine at 256}
Compartment: cytoplasm
Enzyme or catalyst: AKT1
Evidence (PubMed): 19841191

Step 29. Phosphorylation
Reaction: MAPK9 -> MAPK9 {phosphorylated}
Compartment: cytoplasm

Step 30. Phosphorylation
Reaction: GSK3B -> GSK3B {O-phospho-serine at 9}
Compartment: cytoplasm

Members (22): ADRB2, AKT1, CCL19, CCL21, CCR7, CFL1, FOXO1, FOXO3, GSK3B, JAK2, MAP2K4, MAPK1, MAPK10, MAPK14, MAPK3, MAPK8, MAPK9, MTOR, PLCG1, PTK2B, RELA, RPS6KB1